Relations of Homo sapiens GALNT9 in Comparative Toxicogenomics Database, through Pathway Commons

GALNT9 is affected by 4,4'-sulfonyldiphenol [PMID 31601247]; Aflatoxin B2 alpha [PMID 30157460]; Arsenic [PMID 25304211]; acrylamide [PMID 32763439]; aflatoxin B1 [PMID 27153756]; benzo[a]pyrene [PMID 27901495, 30157460]; bisphenol A [PMID 28505145, 31601247]; fulvestrant [PMID 31601247]; paracetamol [PMID 22230336]; pentanal [PMID 26079696]; silicon dioxide [PMID 25895662]; sodium arsenite [PMID 29319823]; temozolomide [PMID 31758290]; triclosan [PMID 30510588]; valproic acid [PMID 29154799].